MNXR172093: reaction in the MetaNetX namespace

Reaction: N-Acetyl-alpha-D-glucosaminyl L-malate (MNXM1099632) + H2O (WATER) = alpha-D-Glucosaminyl L-malate (MNXM1099633) + acetate (MNXM26)
Not balanced or not checked.
Compounds:
- N-Acetyl-alpha-D-glucosaminyl L-malate (MNXM1099632; sabiorkM:29955)
- H2O (WATER; mnx:WATER), H2O, charge 0, SMILES [H]O[H]
- alpha-D-Glucosaminyl L-malate (MNXM1099633; sabiorkM:29956)
- acetate (MNXM26; chebi:30089), C2H3O2, charge -1, SMILES CC(=O)[O-]
EC numbers: 3.5.1

The same reaction in each source database:
- SABIO-RK 14195: H2O + N-Acetyl-alpha-D-glucosaminyl L-malate = Acetate + alpha-D-Glucosaminyl L-malate
